Possible Homo sapiens genes, matched automatically to the figure's text: GSK3B, APC, CTNNB1

Caption: PP2A positively and negatively regulates the Wnt signaling pathway. (A) Wnt OFF. In the absence of Wnt signaling, a complex of Axin, Apc, GSK3β and CK1 phosphorylate β-catenin, targeting it for proteasomal degradation. PP2A-B′α promotes β-catenin degradation by removing an inhibitory phosphorylation on GSK3β. PP2A-Bα can directly dephosphorylate β-catenin, promoting the activation of wnt responsive genes. (B) Wnt signaling ON. In the presence of Wnt ligand, Wnt receptors LRP5/6 and frizzled sequester the Axin, GSK3β and CK1, preventing the phosphorylation of β-catenin. β-Catenin accumulates and translocates to the nucleus, promoting the transcription of Wnt responsive genes. Figure adapted from . (see colour version of this figure at www.informahealthcare.com/bmg).
Paper: PP2A as a master regulator of the cell cycle. Nathan Wlodarchak, et al. Crit Rev Biochem Mol Biol. ;51(3):162-184. PMC4905575, F3
Pathway figure: PP2A positively and negatively regulates the Wnt signaling pathway
